Organism: Bacillus cereus (strain Q1)

Sub-pathway: 1,4-dihydroxy-2-naphthoate from chorismate
Step 5 of 7: 2-succinylbenzoate--CoA ligase, gene menE (BCQ_4669), UniProt B9J2F2, EC 6.2.1.26
  2-succinylbenzoate + ATP + CoA = 2-succinylbenzoyl-CoA + AMP + diphosphate [RHEA:17009]
  Evidence for the pathway: by sequence model

Pathway: 1,4-dihydroxy-2-naphthoate biosynthesis (quinol/quinone metabolism) in Bacillus cereus (strain Q1).
